Chlorsulfuron
KEGG compound C05071

[Properties]
- Formula: C12H12ClN5O4S
- Exact mass: 357.0299
- Mol weight: 357.77

[Classification]
- Pesticides > Pesticides > Herbicides > Sulfonylurea herbicides

[Cross-references]
- CAS: 64902-72-3
- PubChem: 7521
- ChEBI: 3652
- PDB-CCD: 1CS[PDBj]
- NIKKAJI: J20.653I
